Curated chemical-gene interactions, Comparative Toxicogenomics Database
Organism: Homo sapiens

The compound affects the expression of mRNA:
- BCL2, BIRC5, CASP3, CASP9, CYCS, H2AX, PARP1 (PMID 27780733)

Effects on cell and tissue processes:
- the compound results in increased apoptotic DNA fragmentation, in Hep G2 Cells (PMID 27780733)
- the compound results in increased apoptotic DNA fragmentation, in Lung, Cell Line, Tumor (PMID 27780733)
- the compound results in increased apoptotic DNA fragmentation, in Ovary, Cell Line, Tumor (PMID 27780733)
- the compound results in increased apoptotic process, in Hep G2 Cells (PMID 27780733)
- the compound results in increased apoptotic process, in Lung, Cell Line, Tumor (PMID 27780733)
- the compound results in increased apoptotic process, in Ovary, Cell Line, Tumor (PMID 27780733)
- the compound results in decreased cell population proliferation, in Hep G2 Cells (PMID 27780733)
- the compound results in decreased cell population proliferation, in Lung, Cell Line, Tumor (PMID 27780733)
- the compound results in decreased cell population proliferation, in Ovary, Cell Line, Tumor (PMID 27780733)
- the compound results in increased negative regulation of G2/M transition of mitotic cell cycle, in Ovary, Cell Line, Tumor (PMID 29066354)
- the compound results in increased positive regulation of apoptotic process, in Ovary, Cell Line, Tumor (PMID 29066354)
- the compound results in increased positive regulation of apoptotic process, in A549 Cells (PMID 29066354)
- the compound results in increased positive regulation of apoptotic process, in Hep G2 Cells (PMID 29066354)
- the compound results in increased positive regulation of proteasomal protein catabolic process, in Ovary, Cell Line, Tumor (PMID 29066354)
- the compound results in increased positive regulation of proteasomal protein catabolic process, in Hep G2 Cells (PMID 29066354)

Compound: oxazolinodaunorubicin (MeSH C552952)
